GRIN1: pathway-derived functional interactions
Reactome functional interaction network. Organism: Homo sapiens.

- GRIN1 acts on [catalysis] HRAS, KRAS, NRAS, RAC1, RHOG, RHOJ, RHOQ.
- GRIN1 acts on and is acted on by [activation, catalysis] GRIA1, GRIA2.
- GRIN1 acts on and is acted on by [activation] GRIA3, GRIA4.
- GRIN1 is acted on by [catalysis, same complex, shared input] SRC.
- GRIN1 is acted on by [catalysis] PKN1, PKN2, PKN3, PRKCA, PRKCB, PRKCD, PRKCE, PRKCG, PRKCH, PRKCI, PRKCQ, PRKCZ.
- GRIN1 is acted on by [expression control] REST.
- GRIN1 is functionally linked, without direction, to [same complex, same reaction] CALM3.
- GRIN1 is functionally linked, without direction, to [same complex, shared input] ACTN2, APBA1, BEGAIN, CAMK2A, CAMK2B, CAMK2D, CAMK2G, CASK, DLG1, DLG2, DLG3, DLG4, FYN, GRIN2A, GRIN2B, GRIN2C, GRIN2D, GRIN3A, GRIN3B, HTT, KIF17, LIN7A, LIN7B, LIN7C, LRFN1, LRFN2, LRRC7, LYN, NEFL, PDLIM5, RASGRF1, RASGRF2, SIPA1L1, TIAM1, YES1.
- GRIN1 is functionally linked, without direction, to [same complex] GRIK1, GRIK2, GRIK3, GRIK4, GRIK5, HAP1.
- GRIN1 is inhibited by (-) [inhibition] ERBB4, NRG1.